Organism: Homo sapiens

Complexes listed under this subunit:
1. [this subunit] x2 [PDB; PDB:7u3e, PDB:6cd8, PDB:7q4y, PDB:6wzx, PDB:7u3i]

Subunit: GID4